Organism: Escherichia coli
Category: Protein Pathway / Transport/Degradation; Gene Regulatory; Cellular Response

## Summary
The mtlADR operon in E. coli contains three genes that are involved in the transport and breakdown of mannitol in the cell. This operon is both positively and negatively regulated by proteins in the cell. It can be activated by the cAMP-activated global transcriptional regulator CRP, which binds to the promoter region and activates transcription. It can be repressed by both the catabolite repressor/activator protein and DNA-binding protein Fis. This both bind to the promoter region, repressing transcription of the operon. The first gene in the operon, mtlA, encodes a PTS system mannitol-specific EIICBA component, which is involved in the transport of sugars such as mannitol into the cell. The second gene, mtlD, encodes mannitol-1-phosphate 5-dehydrogenase, an enzyme that catalyzes the formation of beta-D-fructose 6-phosphate from D-mannitol 1-phosphate using NAD+ as a cofactor. The final gene, mtlR, encodes the mannitol operon repressor, which represses the mtlADR operon without binding to the promoter region. It is currently unknown how this repression occurs.

## Steps
1. CRP-cAMP DNA-binding transcriptional dual regulator (crp) => CRP-cAMP DNA-binding transcriptional dual regulator (crp) (the change is not specified)
2. RNA polymerase sigma 70 (rpoC, rpoB, rpoA, rpoD) => RNA polymerase sigma 70 (rpoC, rpoB, rpoA, rpoD) (the change is not specified)
3. RNA polymerase sigma 70 (rpoC, rpoB, rpoA, rpoD) => Promoter + RNA polymerase sigma 70 (rpoC, rpoB, rpoA, rpoD)

## Proteins
DNA-directed RNA polymerase subunit beta (rpoB, P0A8V2); DNA-directed RNA polymerase subunit beta' (rpoC, P0A8T7); cAMP-activated global transcriptional regulator CRP (crp, P0ACJ8); RNA polymerase, sigma 70 (sigma D) factor (rpoD, P00579); DNA-directed RNA polymerase subunit alpha (rpoA, P0A7Z4)

## References
PMID 3135464, PMID 8300537, PMID 8899705, PMID 8195106, PMID 14529615, PMID 6309813, PMID 20923783, PMID 8577250, PMID 7551052, PMID 19840941, PMID 8288055, PMID 1946374, PMID 8041620, PMID 1964486, PMID 6280141, PMID 6280140, PMID 9278503, PMID 2835774, PMID 2837762, PMID 1459953, PMID 2198273, PMID 1851954, PMID 1630901

Pathway: Operon: Mannitol Uptake (SMP0002232, PW002300)